NOM1
Organism: Homo sapiens
Identifier: Q5C9Z4
Protein name: Nucleolar MIF4G domain-containing protein 1

Regulation collected from pathway and interaction resources:
- Binding partners, no direction known: EIF4A3 [HINT, IntAct; PMID 21576267, 35271311]; PPP1CA [HPRD, SPIKE; PMID 15231748]

Intercellular roles and location: intracellular